PBOV1 (Homo sapiens): relations recorded in Comparative Toxicogenomics Database
Pathway Commons computed the links between genes from records about chemicals. Many just mean that two genes share a chemical or a treatment in the cited papers.

PBOV1 is affected by 17beta-estradiol [PMID 31614463]; CGP 52608 [PMID 28238834]; benzo[a]pyrene [PMID 27901495].
PBOV1 is in a complex with RORA.